Reaction: NADH (MNXM10) + 2 H(+) (MNXM1) + 4-sulfobenzoate (MNXM2088) = 4-formylbenzenesulfonate (MNXM2194) + NAD(+) (MNXM8) + H2O (WATER)
Mass and charge balanced.
Compounds:
- NADH (MNXM10; chebi:57945), C21H27N7O14P2, charge -2, SMILES NC(=O)C1=CN([C@@H]2O[C@H](COP(=O)([O-])OP(=O)([O-])OC[C@H]3O[C@@H](N4C=NC5=C4N=CN=C5N)[C@H](O)[C@@H]3O)[C@@H](O)[C@H]2O)C=CC1
- H(+) (MNXM1; mnx:PROTON), H, charge 1, SMILES [H+]
- 4-sulfobenzoate (MNXM2088; chebi:20476), C7H4O5S, charge -2, SMILES O=C([O-])C1=CC=C(S(=O)(=O)[O-])C=C1
- 4-formylbenzenesulfonate (MNXM2194; chebi:11987), C7H5O4S, charge -1, SMILES O=CC1=CC=C(S(=O)(=O)[O-])C=C1
- NAD(+) (MNXM8; chebi:57540), C21H26N7O14P2, charge -1, SMILES NC(=O)C1=CC=C[N+]([C@@H]2O[C@H](COP(=O)([O-])OP(=O)([O-])OC[C@H]3O[C@@H](N4C=NC5=C4N=CN=C5N)[C@H](O)[C@@H]3O)[C@@H](O)[C@H]2O)=C1
- H2O (WATER; mnx:WATER), H2O, charge 0, SMILES [H]O[H]

The same reaction in each source database:
- KEGG: 4-Sulfobenzaldehyde + NAD+ + H2O <=> 4-Sulfobenzoate + NADH + H+
- MetaCyc: 4-sulfobenzaldehyde + NAD+ + H2O <=> 2 H+ + 4-sulfobenzoate + NADH
- Rhea: 4-formylbenzenesulfonate + NAD(+) + H2O = 4-sulfobenzoate + NADH + 2 H(+)
- ModelSEED: H2O + NAD + 4-Sulfobenzaldehyde = NADH + 2 H+ + 4-Sulfobenzoate

Names: 4-formylbenzenesulfonate:NAD+ oxidoreductase; 4-formylbenzenesulfonate dehydrogenase; R05272
EC numbers: 1.2.1.62 (4-formylbenzenesulfonate dehydrogenase)
Source identifiers: KEGG R05272, MetaCyc SYDDEHYD-RXN, Rhea 18833, ModelSEED rxn03584
MetaNetX MNXR109445
